Regulator: BATF3 (basic leucine zipper ATF-like transcription factor 3)
Species: Homo sapiens
Database: CollecTRI2
Regulator class: DNA-binding transcription factor
Content: signed links from curated resources and from text mining of abstracts (ExTRI2); counts in brackets are statements of an increase or a decrease

Activated targets (24):
- PFKFB3 (6-phosphofructo-2-kinase/fructose-2,6-biphosphatase 3): ExTRI2; PMID 34968772
- CD74 (CD74 molecule): ExTRI2; PMID 37251386
- S1PR1 (sphingosine-1-phosphate receptor 1): ExTRI2 (2 up, 1 down); PMID 33057139, 28878352, 36261191
- TBX21 (T-box transcription factor 21): ExTRI2; PMID 29875235
- IRF8 (interferon regulatory factor 8): ExTRI2 (4 up, 1 down); PMID 30482745, 35732734, 26054719, 31406377
- MKI67 (marker of proliferation Ki-67): ExTRI2; PMID 29875235
- IL2RB (interleukin 2 receptor subunit beta): ExTRI2; PMID 34552066
- CXCL6 (C-X-C motif chemokine ligand 6): ExTRI2; PMID 32467604
- NR3C1 (nuclear receptor subfamily 3 group C member 1): ExTRI2; PMID 28708849
- CD274 (CD274 molecule): ExTRI2 (3 up, 0 down); PMID 31151983, 35497876
- XCR1 (X-C motif chemokine receptor 1): ExTRI2 (2 up, 0 down); PMID 22826713
- CCR7 (C-C motif chemokine receptor 7): ExTRI2; PMID 37251386
- IL12B (interleukin 12B): ExTRI2 (2 up, 0 down); PMID 33112186, 37251386
- IL2RA (interleukin 2 receptor subunit alpha): ExTRI2; PMID 34552066
- IFNG (interferon gamma): ExTRI2 (3 up, 0 down); PMID 28411140, 26284735, 33112186
- CCND1 (cyclin D1): ExTRI2; PMID 29661228
- SLC39A10 (solute carrier family 39 member 10): ExTRI2; PMID 36409527
- IL9 (interleukin 9): ExTRI2 (6 up, 0 down); PMID 31776325, 30617301
- IL7R (interleukin 7 receptor): ExTRI2; PMID 37205457
- CLEC9A (C-type lectin domain containing 9A): ExTRI2; PMID 22442345
- TP73 (tumor protein p73): ExTRI2; PMID 37162520
- RELB (RELB proto-oncogene, NF-kB subunit): ExTRI2; PMID 37251386
- TNF (tumor necrosis factor): ExTRI2; PMID 33112186
- CCL5 (C-C motif chemokine ligand 5): ExTRI2 (3 up, 0 down); PMID 28411140, 37251386

Repressed targets (8):
- MAPK14 (mitogen-activated protein kinase 14): ExTRI2 (0 up, 2 down); PMID 36409527
- CDK1 (cyclin dependent kinase 1): ExTRI2; PMID 33997687
- IL10 (interleukin 10): ExTRI2 (2 up, 1 down); PMID 22992524, 31631339, 29847790
- IL2 (interleukin 2): ExTRI2, GEREDB (0 up, 6 down); PMID 10878360, 12087103
- MMP1 (matrix metallopeptidase 1): ExTRI2, GOA (1 up, 5 down); PMID 15467742
- PRDM1 (PR/SET domain 1): ExTRI2; PMID 29662618
- CSF1R (colony stimulating factor 1 receptor): ExTRI2; PMID 28760770
- FOXP3 (forkhead box P3): ExTRI2 (1 up, 5 down); PMID 36090981, 29147008, 30021159

Targets with no sign in the literature, given a positive sign by the database's default rules (3):
- MYC (MYC proto-oncogene, bHLH transcription factor): ExTRI2; PMID 28659618, 30057145
- BCL2L11 (BCL2 like 11): ExTRI2; PMID 32989328
- CTLA4 (cytotoxic T-lymphocyte associated protein 4): ExTRI2; PMID 22992524
